Reaction: 6-O-mycolyl-beta-D-mannopyranosyl-1-phosphoheptaprenol (MNXM10384) + a holo acp domain within a [polyketide synthase] (MNXM3339) = a C78-alpha-mycolate-[pks13] (MNXM10858) + D-mannopyranosyl-1-phosphoheptaprenol (MNXM3574)
Not balanced or not checked.
Compounds:
- 6-O-mycolyl-beta-D-mannopyranosyl-1-phosphoheptaprenol (MNXM10384; metacycM:CPD1G-83), C119H218O11P, charge -1, SMILES CCCCCCCCCCCCCCCCCCCCCCCCCCC(C(=O)OC[C@H]1O[C@H](OP(=O)([O-])OC/C=C(\C)CC/C=C(\C)CC/C=C(\C)CC/C=C(\C)CC/C=C(\C)CC/C=C(\C)CCC=C(C)C)[C@@H](O)[C@@H](O)[C@@H]1O)[C@H](O)CCCCCCCCCCCCCCCC1CC1CCCCCCCCCCC1CC1CCCCCCCCCCCCCCCCCC
- a holo acp domain within a [polyketide synthase] (MNXM3339; metacycM:Polyketide-ACP-Proteins), C14H25N3O8PS*2, charge -1, SMILES [*]N[C@@H](COP(=O)([O-])OCC(C)(C)[C@@H](O)C(=O)NCCC(=O)NCCS)C([*])=O
- a C78-alpha-mycolate-[pks13] (MNXM10858; metacycM:C78-alpha-mycolate-pks13), C78H151O2*, charge 0, SMILES [*]C(=O)C(CCCCCCCCCCCCCCCCCCCCCCCCCC)[C@H](O)CCCCCCCCCCCCCCCC1CC1CCCCCCCCCCC1CC1CCCCCCCCCCCCCCCCCC
- D-mannopyranosyl-1-phosphoheptaprenol (MNXM3574; metacycM:CPD1G-69), C41H68O9P, charge -1, SMILES CC(C)=CCC/C(C)=C/CC/C(C)=C/CC/C(C)=C/CC/C(C)=C/CC/C(C)=C/CC/C(C)=C/COP(=O)([O-])O[C@H]1O[C@H](CO)[C@@H](O)[C@H](O)[C@@H]1O

The same reaction in each source database:
- ModelSEED: C78-alpha-mycolate-pks13 + D-mannopyranosyl-1-phosphoheptaprenol = 6-O-mycolyl-beta-D-mannopyranosyl-1-phosphoheptaprenol + Polyketide-ACP-Proteins

Names: C78-alpha-mycolate-O-mycolyltransferase; RXN1G-288.c

Source identifiers: ModelSEED rxn26608
MetaNetX MNXR177819
